quillate + UDP-alpha-D-glucuronate = 3-O-(beta-D-glucuronosyl)-quillate + UDP + H(+)
Rhea reaction RHEA:85031

Participants:
- quillate: CHEBI:167136; formula C30H45O5, charge -1; SMILES CC1(C)CC[C@]2(C(=O)[O-])[C@H](O)C[C@]3(C)C(=CC[C@@H]4[C@@]5(C)CC[C@H](O)[C@@](C)(C=O)[C@@H]5CC[C@]43C)[C@@H]2C1
- UDP-alpha-D-glucuronate [UDP-α-D-glucuronate(3−)]: CHEBI:58052; formula C15H19N2O18P2, charge -3; SMILES O=C([O-])[C@H]1O[C@H](OP(=O)([O-])OP(=O)([O-])OC[C@H]2O[C@@H](n3ccc(=O)[nH]c3=O)[C@H](O)[C@@H]2O)[C@H](O)[C@@H](O)[C@@H]1O
- 3-O-(beta-D-glucuronosyl)-quillate [3-O-(β-D-glucuronosyl)-quillate]: CHEBI:234159; formula C36H52O11, charge -2; SMILES CC1(C)CC[C@]2(C(=O)[O-])[C@H](O)C[C@]3(C)C(=CC[C@@H]4[C@@]5(C)CC[C@H](O[C@@H]6O[C@H](C(=O)[O-])[C@@H](O)[C@H](O)[C@H]6O)[C@@](C)(C=O)[C@@H]5CC[C@]43C)[C@@H]2C1
- UDP [UDP(3−)]: CHEBI:58223; formula C9H11N2O12P2, charge -3; SMILES O=c1ccn([C@@H]2O[C@H](COP(=O)([O-])OP(=O)([O-])[O-])[C@@H](O)[C@H]2O)c(=O)[nH]1
- H(+) [hydron]: CHEBI:15378; formula H, charge 1; SMILES [H+]
Reaction SMILES (left to right): [H][C@]12CC=C3[C@]4([H])CC(C)(C)CC[C@]4(C(=O)[O-])[C@H](O)C[C@@]3(C)[C@]1(C)CC[C@]1([H])[C@]2(C)CC[C@H](O)[C@@]1(C)C=O.O=C1C=CN([C@@H]2O[C@H](COP(=O)([O-])OP(=O)([O-])O[C@H]3O[C@H](C(=O)[O-])[C@@H](O)[C@H](O)[C@H]3O)[C@@H](O)[C@H]2O)C(=O)N1>>[H][C@]12CC=C3[C@]4([H])CC(C)(C)CC[C@]4(C(=O)[O-])[C@H](O)C[C@@]3(C)[C@]1(C)CC[C@]1([H])[C@]2(C)CC[C@H](O[C@@H]2O[C@H](C(=O)[O-])[C@@H](O)[C@H](O)[C@H]2O)[C@@]1(C)C=O.O=C1C=CN([C@@H]2O[C@H](COP(=O)([O-])OP(=O)([O-])[O-])[C@@H](O)[C@H]2O)C(=O)N1.[H+]
Status: approved, chemically balanced.
Cross-references: KEGG R13151

Enzymes curated in Swiss-Prot (1 proteins, 1 organisms):
- Saponaria officinalis (Common soapwort) (Lychnis saponaria): CSL1, Quillaic acid 3-O-glycosyltransferase CSL1 (A0AAW1HA02; physiological direction left-to-right; experimental; PMID:39043959)

Literature: PMID:36952412, PMID:39043959
